A KEGG ortholog group

## Functional classification
- KEGG Orthology (KO) > Brite Hierarchies > Protein families: genetic information processing > Chromosome and associated proteins
- Chromosome and associated proteins > Eukaryotic type > Centromeric chromatin formation proteins > Kinetochore proteins > CBF3 complex

The ortholog described above: centromere DNA-binding protein complex CBF3 subunit C
KEGG ortholog K11576
Symbol: CTF13, CBF3C

## Genes in model organisms
- Saccharomyces cerevisiae (budding yeast): CTF13

## References
- Russell ID et al. The unstable F-box protein p58-Ctf13 forms the structural core of the CBF3 kinetochore complex. J Cell Biol 145:933-50 (1999) doi:10.1083/jcb.145.5.933
